SynGO synapse annotation of PSEN1
Organism: Macaca mulatta
Type: Gene Ontology causal activity model
Rationale: Using an antibody raised against human presenilin-1 authors show the accumulation of presenilin immunoreactivity in the dendrite in membrane below the PSD. They comment on a more modest pre-synaptic staining. 22/8/2017 Pim - Authors state: "The immunoreactivity localized to tubulovesicular profiles (asterisks), which likely represent elements of the SER (PSD, postsynaptic density)". Experimental description: Materials and methods: Rhesus monkeys (n=4)..........

Annotated activities:
1. activity of PSEN1 [PMID 9045726]
   occurs in: smooth endoplasmic reticulum (part of postsynapse) [PMID 9045726]

2. activity of PSEN1 [PMID 9045726]
   occurs in: smooth endoplasmic reticulum (part of postsynapse (part of glutamatergic synapse (part of brain))) [PMID 9045726]

Gene products: PSEN1